The role of Pkp3 in cell–cell junction formation
Plakophilin 3 mediates Rap1-dependent desmosome assembly and adherens junction maturation. Viktor Todorovic´, et al. Mol Biol Cell. 2014 Nov 15;25(23):3749-3764. PMC4230782, F9

Model for the role of Pkp3 in cell–cell junction formation. Left, activation of cAMP pathway upon cell–cell contact in high calcium leads to rapid recruitment of Pkp3-Rap1 complex to E-cad. At the same time, juxtamembrane DP coalesces at the sites of cell–cell contacts, requiring either Pkp2 or Pkp3, forming nascent desmosomes. Functional Pkp3-Rap1-E-cad complex drives adherens junction maturation by pulling the cells closer together and desmosome assembly by signaling the formation of cytoplasmic DP particles. On the other hand, Pkp3 acts as a spacer, preventing the aberrant coalescence of nascent desmosomes at the membrane. Pkp2 harnesses the activity of PKCα and RhoA to facilitate actin-dependent transport of cytoplasmic DP particles to the membrane. Right, model of steady-state adherens and desmosome junctions demonstrating mature cortical actin distribution and correctly sealed adherens junctions in the presence of Pkp3. In the absence of Pkp3 (not shown), Pkp3-Rap1-E-cad complex fails to assemble, leading to immature adherens junctions and failure of DP cytoplasmic particles to form. In addition, aberrant coalescence of nascent desmosomes occurs at the membrane.

Possible Homo sapiens genes, matched automatically to the figure's text: PKP3, PKP2, RHOA
